Organism: Bacillus cereus (strain G9842)

Member: S-adenosylmethionine:tRNA ribosyltransferase-isomerase, gene queA (BCG9842_B0698), UniProt B7IIT0, EC 2.4.99.17
  7-aminomethyl-7-carbaguanosine(34) in tRNA + S-adenosyl-L-methionine = epoxyqueuosine(34) in tRNA + adenine + L-methionine + 2 H(+) [RHEA:32155]
  Location: Cytoplasm
  Function: Transfers and isomerizes the ribose moiety from AdoMet to the 7-aminomethyl group of 7-deazaguanine (preQ1-tRNA) to give epoxyqueuosine (oQ-tRNA).
  Evidence for the pathway: by sequence model
Member: NADPH-dependent 7-cyano-7-deazaguanine reductase, gene queF (BCG9842_B3946), UniProt B7IN38, EC 1.7.1.13
  7-aminomethyl-7-carbaguanine + 2 NADP(+) = 7-cyano-7-carbaguanine + 2 NADPH + 3 H(+) [RHEA:13409]
  Location: Cytoplasm
  Function: Catalyzes the NADPH-dependent reduction of 7-cyano-7-deazaguanine (preQ0) to 7-aminomethyl-7-deazaguanine (preQ1).
  Evidence for the pathway: by sequence model
Member: Queuine tRNA-ribosyltransferase, gene tgt (BCG9842_B0699), UniProt B7IIS9, EC 2.4.2.29
  7-aminomethyl-7-carbaguanine + guanosine(34) in tRNA = 7-aminomethyl-7-carbaguanosine(34) in tRNA + guanine [RHEA:24104]
  Cofactors: Zn(2+)
  Function: Catalyzes the base-exchange of a guanine (G) residue with the queuine precursor 7-aminomethyl-7-deazaguanine (PreQ1) at position 34 (anticodon wobble position) in tRNAs with GU(N) anticodons (tRNA-Asp, -Asn, -His and -Tyr). Catalysis occurs through a double-displacement mechanism. The nucleophile active site attacks the C1' of nucleotide 34 to detach the guanine base from the RNA, forming a covalent enzyme-RNA intermediate. The proton acceptor active site deprotonates the incoming PreQ1, allowing a nucleophilic attack on the C1' of the ribose to form the product. After dissociation, two additional enzymatic reactions on the tRNA convert PreQ1 to queuine (Q), resulting in the hypermodified nucleoside queuosine (7-(((4,5-cis-dihydroxy-2-cyclopenten-1-yl)amino)methyl)-7-deazaguanosine).
  Evidence for the pathway: by sequence model

Pathway: tRNA-queuosine biosynthesis (trna modification) in Bacillus cereus (strain G9842).
